Candidate Homo sapiens genes, from OCR of the figure and alias matching: HMGB1, CD4, IL1B

Caption: The potential mechanism of sodium butyrate on STZ-induced type 1 diabetes. STZ, specifically destroys pancreatic β-cells. The damaged β-cells passively release HMGB1 (). At the same time, the islets are infiltrated by inflammatory cells such as DCs, macrophages and T cells. Naïve CD4+ T cells are differentiated into effector Th1 and/or Th17 cells based on their cytokine microenvironment. In addition, the released extracellular HMGB1 targets DCs or macrophage via the corresponding surface receptor(s), induces a signaling cascade and activates NF-κB pathway (), therefore leading to the production of proinflammatory cytokines IL-1β, TNF-α, and IL-6 (). the unbalanced Th1/Th2/Th17 and proinflammatory cytokines further accelerate the islets inflammation and β-cells destruction and lead to the onset of type 1 diabetes. Sodium butyrate, as a direct HMGB1 antagonist, could down-regulate the expression of HMGB1 and mediate the balance of Th1/Th2/Th17 paradigm, thus attenuating type 1 diabetes.
Paper: Sodium Butyrate Ameliorates Streptozotocin-Induced Type 1 Diabetes in Mice by Inhibiting the HMGB1 Expression. Yu Guo, et al. Front Endocrinol (Lausanne). 2018;9:630. PMC6209660, F6
Pathway figure: Potential mechanism of sodium butyrate on STZ-induced type 1 diabetes
